Increase, Glucocorticoid receptor activation leads to Reduced levels of BDNF
Key event relationship 3848, AOP-Wiki
Upstream event: Increase, Glucocorticoid receptor activation
Downstream event: Reduced levels of BDNF

Part of:
- Network of SSRIs (selective serotonin reuptake inhibitors) (AOP 214)